Candidate Homo sapiens genes, from OCR of the figure and alias matching: TLR4, FADD, MYC, BAX, TNF

Caption: Overview of the molecular signaling pathway. It is involved in LPS-preconditioned cells, LPS-induced cells, and LPS-induced cells incubated with caspase inhibitors via TLR4/caspase-3/NF-κB signaling pathway in differentiated PC12 cells. Transcriptional factor NF-κB and caspase-3 are associated with cytoprotection, inflammation, and activation of oncogene expressions.
Paper: Lipopolysaccharide Pre-conditioning Attenuates Pro-inflammatory Responses and Promotes Cytoprotective Effect in Differentiated PC12 Cell Lines via Pre-activation of Toll-Like Receptor-4 Signaling Pathway Leading to the Inhibition of Caspase-3/Nuclear Factor-κappa B Pathway. Pushpa Gandi Sangaran, et al. Front Cell Neurosci. 2020;14:598453. PMC7862565, Figure 24
Pathway figure: Molecular signaling pathway
